Organism: Limosilactobacillus reuteri subsp. reuteri (strain JCM 1112) (Lactobacillus reuteri)

Member: Elongation factor P, gene efp (LAR_1483), UniProt B2G967
  Location: Cytoplasm
  Function: Involved in peptide bond synthesis. Stimulates efficient translation and peptide-bond synthesis on native or reconstituted 70S ribosomes in vitro. Probably functions indirectly by altering the affinity of the ribosome for aminoacyl-tRNA, thus increasing their reactivity as acceptors for peptidyl transferase.
  Evidence for the pathway: by sequence model

Pathway: polypeptide chain elongation (protein biosynthesis) in Limosilactobacillus reuteri subsp. reuteri (strain JCM 1112) (Lactobacillus reuteri).
